New therapeutic targets in ovarian cancer through identifying significantly non-mutated genes
Discovery of new therapeutic targets in ovarian cancer through identifying significantly non-mutated genes. Halema Al-Farsi, et al. J Transl Med. 2022;20:244. PMC9134657, F2

Pathway analysis of non-mutated genes. IPA generated pathway showing the interaction of genes within one network. The non-mutated gene with the highest difference from random expectation, TRAPPC9, is linked to a central NF-κB pathway along with other non-mutated genes. The shading as shown in the legend is proportional to the ratio of observed/simulated where genes that are redder have a lower ratio. Links between genes are either direct (solid lines) or indirect (dashed lines)

Possible Homo sapiens genes, matched automatically to the figure's text: TRPV6, SHROOM3, ZNF451, TBR1, TRAPPC9, SMARCA4, BRWD1, AKAP13, TOR1AIP2, COPS5
